MNXR123730: 3Beta-Hydroxy-Delta5-Steroid Dehydrogenase

Reaction: NADH (MNXM10) + H(+) (MNXM1) + 17alpha-hydroxypregn-5-ene-3,20-dione (MNXM8029) = 17alpha-hydroxypregnenolone (MNXM730460) + NAD(+) (MNXM8)
Mass and charge balanced.
EC numbers: 1.1.1.145 (3beta-hydroxy-Delta(5)-steroid dehydrogenase)

The same reaction in each source database:
- BiGG HMR_1982 (3Beta-Hydroxy-Delta5-Steroid Dehydrogenase): H+ + Nicotinamide adenine dinucleotide - reduced + Pregn-5-Ene-3,20-Dione-17-Ol = Nicotinamide adenine dinucleotide + 17alpha-Hydroxypregnenolone
- MetaCyc RXN66-350: 17-alpha-hydroxypregnenolone + NAD+ <=> NADH + H+ + 17alpha-hydroxypregn-5-ene-3,20-dione
- ModelSEED rxn26980 (17-hydroxypregnenolone dehydrogenase; RXN66-350.c): NAD + 17alpha-Hydroxypregnenolone = NADH + H+ + pregn-5-ene-3,20-dione-17-ol
- VMH HMR_1982: Nicotinamide adenine dinucleotide + 17alpha-hydroxypregnenolone => h + Nicotinamide adenine dinucleotide - reduced + Pregn-5-Ene-3,20-Dione-17-Ol
